Relations of Homo sapiens 9-cis-retinoyl-beta-D-glucuronide in Recon X, through Pathway Commons
Pathway Commons derived these pairs by rule from the database's reactions. Any PMIDs belong to those reactions, and may not test the pair.

9-cis-retinoyl-beta-D-glucuronide is produced from 9-cis-retinoate [PMID 8295481]; UDP-alpha-D-glucuronate(3-) [PMID 8295481].